Organism: Homo sapiens
Category: Metabolite Pathway / Drug Action

Summary
Mepyramine is an antihistamine agent used for the symptomatic treatment of allergy, hypersensitivity reactions, and pruritic skin disorders. H1-antihistamines interfere with the agonist action of histamine at the H1 receptor and are administered to attenuate inflammatory process in order to treat conditions such as allergic rhinitis, allergic conjunctivitis, and urticaria. H1-antihistamines act on H1 receptors in T-cells to inhibit the immune response, in blood vessels to constrict dilated blood vessels, and in smooth muscles of lungs and intestines to relax those muscles. H1-antihistamines interfere with the agonist action of histamine at the H1 receptor and are administered to attenuate inflammatory process in order to treat conditions such as allergic rhinitis, allergic conjunctivitis, and urticaria. H1-antihistamines act on H1 receptors in T-cells to inhibit the immune response, in blood vessels to constrict dilated blood vessels, and in smooth muscles of lungs and intestines to relax those muscles. Allergies causes blood vessel dilation which causes swelling (edema) and fluid leakage. Mepyramine also inhibits the H1 histamine receptor on bronchiole smooth muscle myocytes. This normally activates the Gq signalling cascade which activates phospholipase C which catalyzes the production of Inositol 1,4,5-trisphosphate (IP3) and Diacylglycerol (DAG). Because of the inhibition, IP3 doesn't activate the release of calcium from the sarcoplasmic reticulum, and DAG doesn't activate the release of calcium into the cytosol of the endothelial cell. This causes a low concentration of calcium in the cytosol, and it, therefore, cannot bind to calmodulin.Calcium bound calmodulin is required for the activation of myosin light chain kinase. This prevents the phosphorylation of myosin light chain 3, causing an accumulation of myosin light chain 3. This causes muscle relaxation, opening up the bronchioles in the lungs, making breathing easier.

Proteins
Protein kinase C alpha type (PRKCA, P17252); Myosin light chain kinase, smooth muscle (MYLK, Q15746); Histamine H1 receptor (HRH1, P35367); Voltage-dependent P/Q-type calcium channel subunit alpha-1A (CACNA1A, O00555); Voltage-dependent L-type calcium channel subunit beta-1 (CACNB1, Q02641); Voltage-dependent calcium channel subunit alpha-2/delta-2 (CACNA2D2, Q9NY47); Inositol 1,4,5-trisphosphate receptor type 1 (ITPR1, Q14643); Myosin light chain 3 (MYL3, P08590); Calmodulin-1 (CALM1, P0DP23); Phospholipase; Calmodulin; Kinase

Genes in the diagram
GNAQ, PLCB1, PPP1CB

Compounds and other labels in the diagram
Calcium; diacylglycerol; Histamine; Inhibition; Inositol 1,4,5-trisphosphate; Magnesium; Manganese; Mepyramine; Phosphatidylinositol 4,5-bisphosphate; Protein

References
PMID 29126136, PMID 17139284, PMID 17016423, PMID 6387510, PMID 6385987, PMID 7925473, PMID 12508121, PMID 3417683, PMID 3357795, PMID 2789520, PMID 11118617, PMID 10760467, PMID 9628581, PMID 10198165

Pathway: Mepyramine H1 Antihistamine Smooth Muscle Relaxation Action Pathway (SMP0174910, PW176596)